RNA-splicing ligase RtcB (rtcB, b3421, UniProt P46850)

Organism: Escherichia coli K-12 MG1655
EC: 6.5.1.8
General function: RNA repair
Specific function: RNA ligase that mediates the joining of broken tRNA-like stem-loop structures in case of tRNA damage. Probably participates to tRNA restriction-repair by ligating broken tRNA-like stem-loop structures with 2',3'-cyclic phosphate and 5'-OH ends to form a splice junction with a 2'-OH, 3',5'-phosphodiester, a step that requires GTP (PubMed:21224389, PubMed:22730297). Also acts as a DNA ligase in case of DNA damage by splicing 'dirty' DNA breaks, characterized by 3'-PO4 (or cyclic-PO4) and 5'-OH ends that cannot be sealed by classical DNA ligases (PubMed:24218597).

Gene Ontology
Function: cellular response to DNA damage stimulus; DNA ligase activity; DNA ligation; DNA repair; manganese ion binding; RNA ligase activity; RNA processing; RNA repair